MNXR135386: L-Alanyl-tRNA:UDP-N-acetylmuramoyl-L-alanyl-D-glutamyl-L-lysyl-D-

Reaction: MurNAc-L-Ala-D-isoglutaminyl-L-Lys-(N(6)-penta-Gly)-D-Ala-D-Ala-diphospho-di-trans,octa-cis-undecaprenyl-GlcNAc + 5 a tRNAGly = beta-D-GlcNAc-(1->4)-Mur2Ac(oyl-L-Ala-D-isoglutaminyl-L-Lys-D-Ala-D-Ala)-di-trans,octa-cis-undecaprenyl diphosphate + 5 Glycyl-tRNA(Gly)
Not balanced or not checked.
Compounds:
- MurNAc-L-Ala-D-isoglutaminyl-L-Lys-(N(6)-penta-Gly)-D-Ala-D-Ala-diphospho-di-trans,octa-cis-undecaprenyl-GlcNAc (MNXM1370669; chebi:62236), C104H170N14O30P2, charge -2, SMILES CC(=O)N[C@H]1[C@H](O[C@H]2[C@H](O[C@H](C)C(=O)N[C@@H](C)C(=O)N[C@H](CCC(=O)N[C@@H](CCCCNC(=O)CNC(=O)CNC(=O)CNC(=O)CNC(=O)C[NH3+])C(=O)N[C@H](C)C(=O)N[C@H](C)C(=O)[O-])C(N)=O)[C@@H](NC(C)=O)[C@@H](OP(=O)([O-])OP(=O)([O-])OC/C=C(/C)CC/C=C(/C)CC/C=C(/C)CC/C=C(/C)CC/C=C(/C)CC/C=C(/C)CC/C=C(/C)CC/C=C(/C)CC/C=C(\C)CC/C=C(\C)CCC=C(C)C)O[C@@H]2CO)O[C@H](CO)[C@@H](O)[C@@H]1O
- a tRNAGly (MNXM90340; metacycM:GLY-tRNAs), C28H34N11O21P3*, charge -3, SMILES [*]OP(=O)([O-])OC[C@H]1O[C@@H](N2C=CC(N)=NC2=O)[C@H](O)[C@@H]1OP(=O)([O-])OC[C@H]1O[C@@H](N2C=CC(N)=NC2=O)[C@H](O)[C@@H]1OP(=O)([O-])OC[C@H]1O[C@@H](N2C=NC3=C(N)N=CN=C32)[C@H](O)[C@@H]1O
- beta-D-GlcNAc-(1->4)-Mur2Ac(oyl-L-Ala-D-isoglutaminyl-L-Lys-D-Ala-D-Ala)-di-trans,octa-cis-undecaprenyl diphosphate (MNXM1371526; chebi:62233), C94H155N9O25P2, charge -2, SMILES CC(=O)N[C@H]1[C@H](O[C@H]2[C@H](O[C@H](C)C(=O)N[C@@H](C)C(=O)N[C@H](CCC(=O)N[C@@H](CCCC[NH3+])C(=O)N[C@H](C)C(=O)N[C@H](C)C(=O)[O-])C(N)=O)[C@@H](NC(C)=O)[C@@H](OP(=O)([O-])OP(=O)([O-])OC/C=C(/C)CC/C=C(/C)CC/C=C(/C)CC/C=C(/C)CC/C=C(/C)CC/C=C(/C)CC/C=C(/C)CC/C=C(/C)CC/C=C(\C)CC/C=C(\C)CCC=C(C)C)O[C@@H]2CO)O[C@H](CO)[C@@H](O)[C@@H]1O
- Glycyl-tRNA(Gly) (MNXM741183; seedM:cpd12100)
EC numbers: 2.3.2.10 (UDP-N-acetylmuramoylpentapeptide-lysine N(6)-alanyltransferase)

The same reaction in each source database:
- ModelSEED rxn06837 (L-Alanyl-tRNA:UDP-N-acetylmuramoyl-L-alanyl-D-glutamyl-L-lysyl-D-; alanyl-D-alanine N6-alanyltransferase): Undecaprenyl-diphospho-N-acetylmuramoyl-(N-acetylglucosamine)-L-alanyl-D-isoglutaminyl-L-lysyl-D-alanyl-D-alanine + 5 Glycyl-tRNA(Gly) = 5 H+ + Undecaprenyl-diphospho-N-acetylmuramoyl-(N-acetylglucosamine)-L- alanyl-D-isoglutaminyl-L-lysyl-(glycyl)5-D-alanyl-D-alanine + 5 tRNA(Gly)
